Text mining of the figure suggests these Homo sapiens genes: IRS1, STRA6, TLR2, TLR4, JAK2, MYD88

Caption: Molecular mechanisms of RBP4 in insulin resistance. In skeletal muscle, RBP4 inhibited the phosphorylation of IRS1, and the activation of PI3K resulted in impaired translocation of GLUT4 to the plasma membrane and induced insulin resistance. In the liver, RBP4 increases the production or alters the tissue metabolism of retinoic acid isomers, the active forms of retinol that interact with RARs and RXRs to regulate the expression of the retinoid-regulated gene PEPCK. The increase in PEPCK expression in hepatocytes induced baseline glucose production and reduced insulin-induced suppression of glucose production. In adipose tissue, RBP4 induces insulin resistance via the following mechanism: (left) RBP4 interacts with STRA6, after which activated JAK2/STAT5 signaling results in impaired insulin signaling; (middle) RBP4 inhibits IRS1, Akt1 and GLUT4. (right) RBP4 interacts with TLR2, TLR4/MD2 and the downstream pathways MyD88 and TRIF, leading to inflammatory infiltration in adipose tissue and inducing systemic insulin resistance. AKT protein kinase B, GLUT4 glucose transporter type 4, IRS1 insulin receptor substrate-1, JAK2 Janus kinase 2, MD2 myeloid differentiation protein 2, MyD88 myeloid differentiation primary response 88, PEPCK phosphoenolpyruvate carboxykinase, PI3K phosphoinositide 3-kinase, RAI retinoic acid isomers, RAR retinoic acid receptor, RBP4 retinol-binding protein 4, RXR retinoic acid-X receptor, STAT5 signal transducer and activator of transcription 5, TLR Toll-like receptor
Paper: Retinol binding protein 4 and type 2 diabetes: from insulin resistance to pancreatic β-cell function. Jiahua Fan, et al. Endocrine. 2024 Mar 23;85(3). PMC11316721, F1
Pathway figure: Molecular mechanisms of RBP4 in insulin resistance
